An enzyme

[Reaction]
3'-phosphoadenylyl sulfate + cortisol = adenosine 3',5'-bisphosphate + cortisol 21-sulfate

[Reactions in KEGG]
3'-Phosphoadenylyl sulfate + Cortisol <=> Adenosine 3',5'-bisphosphate + Cortisol 21-sulfate (R02839)

[Substrates]
3'-phosphoadenylyl sulfate; cortisol

[Products]
adenosine 3',5'-bisphosphate; cortisol 21-sulfate

This enzyme is cortisol sulfotransferase.
EC 2.8.2.18
Class: Transferases > Transferring sulfur-containing groups > Sulfotransferases
Systematic name: 3'-phosphoadenylyl-sulfate:cortisol 21-sulfonotransferase
Also called: glucocorticosteroid sulfotransferase; glucocorticoid sulfotransferase; 3'-phosphoadenylyl-sulfate:cortisol 21-sulfotransferase

[History]
EC 2.8.2.18 created 1986

[References]
Singer SS and Brill B. Enzymatic sulfation of steroids. XVII. The properties of the glucocorticoid sulfotransferase activity of guinea pig liver cytosol. Biochim Biophys Acta 712:590-6 (1982) PMID:6957246
Singer SS et al. Enzymatic sulfation of steroids: I. The enzymatic basis for the sex difference in cortisol sulfation by rat liver preparations. Endocrinology 98:963-74 (1976) PMID:1278101
